Mibampator (USAN/INN)
KEGG drug D09931

## Properties
- Formula: C21H30N2O4S2
- Exact mass: 438.1647
- Mol weight: 438.61

## Efficacy
- Dementia therapeutic agent, AMPA receptor agonist

## Pathways of the targets
- Neuroactive ligand-receptor interaction (hsa04080)
- Glutamatergic synapse (hsa04724)
- Dopaminergic synapse (hsa04728)

## Class
- Neuropsychiatric agent
- DG03344  AMPA receptor modulator

## Classification
- Drug groups > Neuropsychiatric agent > DG03344  AMPA receptor modulator
- Target-based classification of drugs > Ion channels > Ligand-gated ion channels > Glutamate (ionotropic), non-NMDA > GRIA

## Comment
- Agitation/aggression associated with Alzheimer's disease

## Cross-references
- CAS: 375345-95-2
- PubChem: 135626665
- PDB-CCD: 8SO[PDBj]
- LigandBox: D09931
